ECF sigma factor FoxI ECF sigma factor FoxI (foxI, PA2468); also called foxI

Organism: Pseudomonas aeruginosa PAO1
Location: Cytoplasmic
General function: DNA-templated transcription, initiation, regulation of transcription, DNA-templated, regulation of iron ion transport
Specific function: sequence-specific DNA binding transcription factor activity, DNA binding, sigma factor activity, sigma factor activity